Koduru2022 - Lactococcus lactis subsp. cremoris NZ9000 (BioModels MODEL2210190009): Benzoate degradation
Organism: Lactococcus cremoris subsp. cremoris NZ9000
3 reactions and 3 genes.

- 2-Carboxy-2,5-dihydro-5-oxofuran-2-acetate → 5 Oxo 4 5 dihydrofuran 2 acetate + CO2 + H in the cytoplasm. gamma- carboxymuconolactone decarboxylase (EC 4.1.1.44), encoded by COBRAProtein139.
- 3-Carboxy-cis,cis-muconate + H ⇌ 4-Carboxymuconolactone in the cytoplasm. 3-carboxy-cis,cis-muconate cycloisomerase (EC 5.5.1.2), encoded by COBRAProtein47.
- 4-Carboxymuconolactone + H → 5 Oxo 4 5 dihydrofuran 2 acetate + CO2 in the cytoplasm. 4-carboxymuconolactone decarboxylase (EC 4.1.1.44), encoded by COBRAProtein140 or COBRAProtein139.